ATP2A (ATP2A(1-2-3))
Signalling relations curated in SPIKE. Organism: Homo sapiens.
intracellular pumps located in the sarcoplasmic or endoplasmic reticula of muscle cells. This enzyme catalyzes the hydrolysis of ATP coupled with the translocation of calcium from the cytosol to the sarcoplasmic reticulum lumen

- Family with members: ATP2A2, ATP2A3, ATP2A1
- Downstream: ATP2A activates (+) Ca_2+ by mrna stability [Pinton 2008, PMID 18955969]